Organism: Homo sapiens

Complexes listed under this subunit:
[this subunit], SPG11 [PDB; PDB:8yad]
AP5-SPG11-SPG15 complex: AP5Z1, AP5B1, [this subunit], SPG11, AP5M1, AP5S1 [CORUM, hu.MAP3; PMID 23825025]

Subunit: ZFYVE26